# GJB1
Type: protein
Organism: Homo sapiens
Identifier: P08034
Protein name: Gap junction beta-1 protein

Curated causal relations that act on it:
- PRKCA (Protein kinase C alpha type) up-regulates the activity of GJB1 by phosphorylation at Ser229 (QRRSNPPsRKGSGFG), Ser233 (NPPSRKGsGFGHRLS).
  Evidence (PMID 8390988; in vitro): Phosphorylation of connexin-32 by protein kinase C prevents its proteolysis by mu-calpain and m-calpain.  In agreement with other authors (see Saez et al., 1990b), we have found that phosphorylation of connexin-32 by protein kinase A and protein kinase C occurs in serine residues, although we have detected trace amounts of phosphothreonine in connexin-32 phosphorylated by protein kinase C (results not shown). Indeed, Se233 has been shown to be the major phosphorylation site catalyzed by protein kinase A. However, Ser233, Ser239, and perhaps other serines are phosphorylated by protein kinase C (Saez et al., 1990b).
- PRKACA (cAMP-dependent protein kinase catalytic subunit alpha) acts, with unknown effect, on GJB1 by phosphorylation at Ser233 (NPPSRKGsGFGHRLS).
  Evidence (PMID 8390988; in vitro): connexin- 32 is proteolyzed by pcalpain and mcalpain. phosphorylation of connexin-32 by protein kinase C, but not by protein kinase A, efficiently prevents its proteolysis by both calpain isoforms. major phosphorylation sites: Ser233(for protein kinase A). Phosphorylation of connexin-32 by protein kinase C,but not by protein kinase A, prevents the proteolytic attack of p-calpain and m-calpain. Phosphorylation of connexin-32 by protein kinase A and protein kinase C does not prevent its proteolysis by papain, a-chymotrypsin, proteinase K, and trypsin